Pathway figure: Schematic diagram showing signaling pathway HMC05 action against TNF-Alpha-induced vascular inflammation
Paper: HMC05, Herbal Formula, Inhibits TNF-α-Induced Inflammatory Response in Human Umbilical Vein Endothelial Cells. Jong Suk Lee, et al. Evid Based Complement Alternat Med. 2011;2011:974728. PMC3130524, Figure 8
Automatic matches of the figure's words to Homo sapiens gene names (unchecked): CXCL14, CXCL12, CXCL6, CXCL3, CXCL5, CXCL8, PF4, CXCL10, CXCL2, CXCL11, NFKBIA, PPBP, TNF, CXCL13, CXCL1, CXCL9, TNFRSF1A

Caption: Schematic diagram showing signaling pathway HMC05 action against TNF-α-induced vascular inflammation. HMC05 may protect vascular inflammation through suppression of ROS production and the expression of NF-κB-related adhesion molecules in endothelial cells, which in turn, prevents monocyte adhesion to endothelial cells. TNFR: tumor necrosis factor-α receptor. The solid arrow and broken arrow represent activation, and migration, respectively.
